# IL15RA
Organism: Homo sapiens
Identifier: Q13261
Protein name: Interleukin-15 receptor subunit alpha

Regulation collected from pathway and interaction resources:
IL15 (Interleukin-15) activates IL15RA [CellCall, CellTalkDB, DLRP, EMBRACE, Fantom5, Guide2Pharma, HINT, HPMR, HPRD, InnateDB, IntAct, KEGG, Kirouac2010, Lit-BM-17, Ramilowski2015, SIGNOR, SPIKE, STRING, SignaLink3, UniProt, Wang, connectomeDB2020, iTALK, scConnect; PMID 15265897, 16284400, 7641685, 19710453, 17643103, 23104097, 10903799, 17709786, 17145710, 23331499, 8530383]
AXL (Tyrosine-protein kinase receptor UFO) acts on IL15RA [HPRD, PhosphoPoint; PMID 16308569]
SYK (Tyrosine-protein kinase SYK) activates IL15RA [HPRD, PhosphoPoint, PhosphoSite, SIGNOR, iPTMnet; PMID 11714793]
Signalling regulators without a cited paper, each inhibits IL15RA: CBL, CBLB, CBLC, PTPN6, SOCS1, SOCS2, SOCS3, SOCS4, SOCS5, SOCS7 [Wang]
Transcription factors without a cited paper, each regulates transcription of IL15RA: NFKB1 [ARACNe-GTEx, KEGG, ReMap, DoRothEA confidence B]
hsa-miR-370-3p targets the mRNA of IL15RA [miRTarBase; PMID 31513636]
Phosphorylation at Tyr191 by SYK [KEA; PMID 11714793]
Phosphorylation at Tyr227 by SYK [HPRD, KEA, SIGNOR; PMID 11714793]
Binding partners, no direction known: IL2RG [HPRD, Wang; PMID 11418623, 7641685]; TRAF2 [HPRD, SPIKE; PMID 11064452, 16713569]

Intercellular roles and location: cell surface, extracellular, intracellular, ligand, plasma membrane transmembrane, receptor, secreted, transmembrane, transmembrane predicted
SignaLink pathways: JAK/STAT